Schematic diagram of H1N1-induced signaling and inflammatory genes expression
Evodia rutaecarpa and Three Major Alkaloids Abrogate Influenza A Virus (H1N1)-Induced Chemokines Production and Cell Migration. Wen-Fei Chiou, et al. Evid Based Complement Alternat Med. 2011;2011:750513. PMC3139406, F6

A schematic diagram of H1N1-induced signaling and inflammatory genes expression. Single-strand RNA (ssRNA) generated following H1N1 infection primarily activates cellular inflammatory genes via the Toll-like receptor 7/8 (TLR7/8)-dependent pathway to activate mitogen-activated protein kinases (MAPKs) and inhibitory κB kinase complex (IKKα/β/γ), respectively. Both activating protein-1 (AP-1) and nuclear factor κB (NFκB) are activated as downstream events of TLR7/8-dependent activation of chemokines (including RANTES and MCP-1) production. An arrowhead proposed the possible multiple intracellular target sites for ER, DeHE, Evo and/or Rut to inhibit chemokines production in H1N1-infected A549 cells. (ER, the ethanol extract of E. rutaecarpa; DeHE, dehydroevodiamine; Evo, evodiamine; Rut, rutaecarpine).

Candidate Homo sapiens genes, from OCR of the figure and alias matching: REL, JUND, CXCL9, FOSL1, CCL2, TLR8, JUN, JUNB, FOS, FOSB, RELB, CCL5, CXCL10, IKBKB, NFKB1, FOSL2, PPBP, CXCL6, CHUK, NFKB2, CXCL1, CXCL2, PF4, CXCL3, CXCL8, CXCL14, CXCL13, IKBKG, RELA, TLR7, CXCL11, CXCL5, CXCL12
